xylose metabolism

Organism: Saccharomyces cerevisiae S288C
Source: YeastPathways SGD 22.5

Reaction steps:
1. D-xylose + NADPH + H+ => xylitol + NADP+ (EC 1.1.1.431; RXN-8773)
   enzyme: D-xylose reductase, encoded by YPR1 (YDR368W), GRE3 (YHR104W)
2. NAD+ + xylitol => D-xylulose + NADH + H+ (EC 1.1.1.9; D-XYLULOSE-REDUCTASE-RXN)
   enzyme: Xylitol dehydrogenase, encoded by XYL2 (YLR070C)

Genes (3): YPR1, GRE3, XYL2

Identifier: PWY3O-8
Pathway class: D-xylose Degradation
Linked pathways: D-xylulose -> xylulose degradation
References: PMID 20485559, 15184173, 16911508, 12271459, 18555359, 20171088, 7747971, 10486580

Summary:
Xylose is a pentose sugar and the second most abundant monosaccharide in nature. Because of the high abundance of xylose in wood and dry plant matter, engineering organisms for efficient fermentation of xylose to biofuel ethanol is of major industrial interest. Degradation of xylose in yeasts and filamentous fungi generally proceeds through its conversion to xylulose, phosphorylation to xylulose-5-phosphate, and subsequent metabolism in the pentose phosphate pathway. Although enzyme activities for all necessary steps in xylose utilization have been detected in S. cerevisiae, the conversion of xylose to xylulose does not occur in this organism at a rate sufficient for growth on xylose. As a consequence, S. cerevisiae can utilize xylulose but not xylose for growth and carbon in vivo.

In xylose-utilizing yeasts, conversion of xylose to xylulose occurs in two steps: reduction of xylose to xylitol by xylose reductase, and oxidation of xylitol to xylulose by xylitol dehydrogenase. In S. cerevisiae, the first step can be catalyzed by the unspecific aldose reductase Gre3p while the second step can be catalyzed by the xylitol dehydrogenase Xyl2p. Overexpression of both GRE3 and XYL2 enables S. cerevisiae to grow on xylose as the sole carbon source. Wild type S. cerevisiae cells accumulate xylitol when cultured on xylose, suggesting that S. cerevisiae metabolizes xylose to xylitol and little further in vivo. This may be due to the NAD+ requirement for xylitol dehydrogenase; NADH is thought to accumulate due to xylitol dehydrogenase activity and create a cofactor imbalance severe enough to obstruct to continuous conversion of xylitol to xylulose.

References: [PMID 20171088][PMID 18555359][PMID 7747971][PMID 10486580][PMID 15184173]
